MNXR167437: reaction in the MetaNetX namespace

Reaction: 1-O-eicosanyl (9Z)-octadecenoate (MNXM102797) + CoA (MNXM727276) = (9Z)-octadecenoyl-CoA (MNXM1364155) + eicosan-1-ol (MNXM32770)
Mass and charge balanced.
Compounds:
- 1-O-eicosanyl (9Z)-octadecenoate (MNXM102797; chebi:75628), C38H74O2, charge 0, SMILES CCCCCCCC/C=C\CCCCCCCC(=O)OCCCCCCCCCCCCCCCCCCCC
- CoA (MNXM727276; chebi:57287), C21H32N7O16P3S, charge -4, SMILES CC(C)(COP(=O)([O-])OP(=O)([O-])OC[C@H]1O[C@@H](N2C=NC3=C2N=CN=C3N)[C@H](O)[C@@H]1OP(=O)([O-])[O-])[C@@H](O)C(=O)NCCC(=O)NCCS
- (9Z)-octadecenoyl-CoA (MNXM1364155; chebi:57387), C39H64N7O17P3S, charge -4, SMILES CCCCCCCC/C=C\CCCCCCCC(=O)SCCNC(=O)CCNC(=O)[C@H](O)C(C)(C)COP(=O)([O-])OP(=O)([O-])OC[C@H]1O[C@@H](N2C=NC3=C2N=CN=C3N)[C@H](O)[C@@H]1OP(=O)([O-])[O-]
- eicosan-1-ol (MNXM32770; chebi:75627), C20H42O, charge 0, SMILES CCCCCCCCCCCCCCCCCCCCO

The same reaction in each source database:
- Rhea 38243: eicosan-1-ol + (9Z)-octadecenoyl-CoA = 1-O-eicosanyl (9Z)-octadecenoate + CoA
